N(omega)-(1-hydroxy-2-oxopropyl)-L-arginyl-[protein] (cpd42282) in ModelSEED biochemistry

Formed in:
- 2-Oxopropanal + L-Arginyl-protein <=> N(omega)-(1-hydroxy-2-oxopropyl)-L-arginyl-[protein] (rxn54236)
Consumed in:
- H2O + N(omega)-(1-hydroxy-2-oxopropyl)-L-arginyl-[protein] <=> H+ + Lactate + L-Arginyl-protein (rxn52816)